Automatic matches of the figure's words to Homo sapiens gene names (unchecked): CCND2, IL27RA, HOXD10, HBE1, CBLC, SFRP1, ARMCX2, ENC1, ZDHHC11, OLFM4, ATP8A2, S100B, CDK16, ADAM10, AR, NOD1, CLDN1, MAGEA11, CDKN2B, FHL2, HIF1A, FHL1, IL11, SERPINE1, SNURF, S100P, PMAIP1, FOXO4, TIMP3, LOX, NOD2, PCDH10, RAB20, MDM2, CPE, NTS, IRF3, IL32, GFPT2, UBE2L6, CD74, RNF216, LCN2, TNFRSF8, CFB, GABRA2, ID3, PDPN, NAB2, CRK, CAMK2G, ITGB6, CSRP2, PTPN22, IL3, RRAD, PRG2, EPHB6, FOSB, MXI1, EZH2, ANTXR2, TFPI2, TMSB15A, ID2, MPP1, COXFA4L3, FCGR3A, HMGB1, CCNG1, ACSL3, HSD17B4, TNFSF8, KLF9, PTPRK, GYPC, HOXD11, NDRG1, HNF4A, WTAP, BIK, TLE3, DZIP1, RPS20, MYF5, KYNU, ALDH1A1, SEC23A, MXD1

Caption: Genetic networks associated with genes differentially expressed between radiosensitive and radioresistant gastric cancer (GC) cell lines. (A–D) Ingenuity Pathway Analysis (IPA) revealed AKT (A), HIF1A (B), TGFB1 (C), and TP53 (D) as core genetic networks associated with radiosensitivity.
Paper: Gene Expression Profiling Identifies Akt as a Target for Radiosensitization in Gastric Cancer Cells. Kyung Hwan Kim, et al. Front Oncol. 2020;10:562284. PMC7517358, F3
Pathway figure: Genetic networks associated with genes differentially expressed between radiosensitive and radioresistant gastric cancer (GC) cell lines
